# Integrin alphav-beta8 complex
Organism: Mus musculus
Complex Portal accession: CPX-3133
Also called: αvβ8 integrin complex; alpha-v/beta-8 integrin complex
Assembly: Heterodimer

Cell adhesion, bi-directional signaling receptor which functions as a link between the extra-cellular matrix and the cytoskeleton. Recognizes pro-Tgfb1 (P04202) and pro-Tgfb3 (P17125) and activates these growth factors by releasing them from the latency imposed by their surrounding prodomains. Receptor for fibronectin.

Properties: Heterodimer of an alpha and a beta subunit. The alpha subunit is composed of an heavy and a light chain linked by a disulfide bond. The ligand-binding site forms in a region at the intersection of the integrin alpha-chain beta-propeller and the betaI domain, with the alpha chain being central in determining ligand specificity.

Gene Ontology: transmembrane signaling receptor activity (GO:0004888); cell-matrix adhesion (GO:0007160); integrin-mediated signaling pathway (GO:0007229); integrin alphav-beta8 complex (GO:0034686)

Components:
1. Itgav (Integrin alpha-V, UniProt P43406), 1 copy
2. Itgb8 (Integrin beta-8, UniProt Q0VBD0), 1 copy

Evidence: biological system reconstruction evidence based on orthology evidence used in manual assertion (ECO:0005544)
References: PMID 19693543, PMID 12297042